VAMP4 (vesicle-associated membrane protein 4)
Signalling relations curated in SPIKE. Organism: Homo sapiens.

Interacts with: AP1M1 (IP) [PMID 16189514]; STX6 (IP) [PMID 16189514]; STX4 (IP) [PMID 16189514]